Hypothetical model presenting the role of ERD15 in ABA responses
EARLY RESPONSIVE TO DEHYDRATION 15, a Negative Regulator of Abscisic Acid Responses in Arabidopsis. Tarja Kariola, et al. Plant Physiol. 2006 Dec;142(4):1559-1573. PMC1676049, F9

Hypothetical model presenting the role of ERD15 in ABA responses. The activation of ABA-signaling pathway by abiotic stress leads to drought and freezing tolerance. ERD15 negatively regulates the transduction of ABA signal, possibly downstream of the protein phosphatases ABI1 and ABI2. The negative effect of ERD15 on ABA signaling enhances SA-dependent defense seen as improved induction of PR genes and leading to enhanced resistance to the pathogen E. carotovora. Simultaneously, the enhanced SAR response down-regulates JA-dependent defense responses.

Text mining of the figure suggests these Homo sapiens genes: ABI1, ABI2
